chromium nitrate
Mus musculus, Comparative Toxicogenomics Database, MeSH C041167

Chromium nitrate results in increased expression of protein:
- Aldh1l2, Ces1d, Dbt, Ech1, Fbp1, Haao, Hacl1, Hibadh, Mdh1, Park7, Pcca, Tkfc (PMID 22144121)
- Atp5f1b, Hspd1, Krt10, Krt16, Krt17, Krt25, Krt27 (PMID 19771553)
- Apcs, Fgb, Fgg, Fkrp, Mrs2, Kng1 (PMID 23618972)

Chromium nitrate results in decreased expression of protein:
- Bckdhb, Cct5, Ddah1, Khk, Krt18, Pdhb, Phb1, Rgn, Rplp0, Suclg2, Uqcrc1, Vcp (PMID 22144121)
- Ahsg, Apoa1, Ces1c, Gc, Serpina1c, Serpinc1 (PMID 23618972)
